Pathway: 5-phospho-alpha-D-ribose 1-diphosphate biosynthesis
Organism: Mycobacterium tuberculosis (strain ATCC 25618 / H37Rv)

Class: Metabolic intermediate biosynthesis

Sub-pathway: 5-phospho-alpha-D-ribose 1-diphosphate from D-ribose 5-phosphate (route I)
Step 1 of 1: Ribose-phosphate pyrophosphokinase, gene prs (Rv1017c), UniProt P9WKE3, EC 2.7.6.1
  D-ribose 5-phosphate + ATP = 5-phospho-alpha-D-ribose 1-diphosphate + AMP + H(+) [RHEA:15609] PMID:21045009, PMID:21085589, PMID:22745722
  Cofactors: Mg(2+)
  Regulation: Activated by inorganic phosphate, and to a lesser extent by sulfate ions (PubMed:21045009, PubMed:21085589). In addition to form a complex with ATP, Mg(2+) also acts as a cofactor (PubMed:21045009, PubMed:21085589). Strongly inhibited by ADP and GDP through competitive binding at the activation site and at a specific allosteric site (PubMed:21045009, PubMed:21085589, PubMed:22745722). Competitively inhibited by Ca(2+), Cu(2+) and Fe(2+) (PubMed:21045009, PubMed:21085589).
  Location: Cytoplasm
  Function: Involved in the biosynthesis of the central metabolite phospho-alpha-D-ribosyl-1-pyrophosphate (PRPP) and of the decaprenylphosphoryl-arabinose (DPA), an essential precursor for the mycobacterial cell wall biosynthesis. Catalyzes the transfer of pyrophosphoryl group from ATP to 1-hydroxyl of ribose-5-phosphate (Rib-5-P) to yield phosphoribosyl diphosphate (PRPP) and AMP. It can also use GTP, CTP and UTP as diphosphoryl donors (PubMed:22745722).
  Evidence for the pathway: curator inference (PMID:21045009)
